Transcription factor: Arid3a (AT-rich interaction domain 3A)
Species: Mus musculus
Database: TRRUST v2
Content: regulatory links found by sentence-based text mining and checked by hand

Activated targets (1):
- Igh (immunoglobulin heavy chain complex): PMID 19214191, 21955986

Targets, direction not stated (1):
- Cr2 (complement receptor 2): PMID 19487031
